Sphingomyelin phosphodiesterase 4 (gene SMPD4, UniProt Q9NXE4, HMDBP08771, locus 2q21.1); also called Neutral sphingomyelinase 3, Neutral sphingomyelinase III, nSMase-3, nSMase3

Organism: Homo sapiens
EC: 3.1.4.12
Location: Golgi apparatus membrane; Endoplasmic reticulum membrane; Single-pass membrane protein; Single-pass membrane protein
General function: Involved in metal ion binding
Specific function: Catalyzes the hydrolysis of membrane sphingomyelin to form phosphorylcholine and ceramide.

Reactions:
Sphingomyelin + Water = N-acylsphingosine + Phosphorylcholine (experimental data)
Sphingomyelin + Water = N-Acylsphingosine + Phosphorylcholine (experimental data; R02541)

Pathways:
sphingolipid metabolism

Associated metabolites:
Magnesium; SM(d18:1/18:0); Phosphorylcholine; Water; Cer(d18:1/12:0); Cer(d18:1/18:1(9Z)); Cer(d18:1/16:0); Cer(d18:1/18:0); Cer(d18:1/20:0); Cer(d18:1/22:0); Cer(d18:1/24:1(15Z)); Cer(d18:1/26:0); Cer(d18:1/24:0); Cer(d18:1/25:0); SM(d18:1/16:0); SM(d18:0/16:0); Cer(d18:1/23:0); Dihydroceramide; Cer(t18:0/16:0); Cer(d18:0/12:0); Cer(d18:0/14:0); Cer(d18:0/16:0); Cer(d18:0/18:0); Cer(d18:0/18:1(11Z)); Cer(d18:0/18:1(9Z)); Cer(d18:0/20:0); Cer(d18:0/22:0); Cer(d18:0/22:1(13Z)); Cer(d18:0/23:0); Cer(d18:0/24:0); Cer(d18:0/24:1(15Z)); Cer(d18:0/25:0); Cer(d18:0/26:0); Cer(d18:0/26:1(17Z)); Cer(d18:1/14:0); Cer(d18:1/18:1(11Z)); Cer(d18:1/22:1(13Z)); LysoSM(d18:1); SM(d16:1/24:1(15Z)); SM(d17:1/24:0); SM(d17:1/24:1(15Z)); SM(d18:1/24:0); SM(d18:1/26:0); SM(d19:1/24:1(15Z)); LysoSM(d18:0); SM(d18:0/12:0); SM(d18:0/14:0); SM(d18:0/18:0); SM(d18:0/18:1(11Z)); SM(d18:0/18:1(9Z)); SM(d18:0/20:0); SM(d18:0/22:0); SM(d18:0/22:1(13Z)); SM(d18:0/23:0); SM(d18:0/24:0); SM(d18:0/24:1(15Z)); SM(d18:1/12:0); SM(d18:1/14:0); SM(d18:1/18:1(11Z)); SM(d18:1/18:1(9Z)); SM(d18:1/20:0); SM(d18:1/22:0); SM(d18:1/22:1(13Z)); SM(d18:1/23:0); SM(d18:1/24:1(15Z)); PS(16:0/16:0); PS(18:0/18:1(9Z)); PS(18:0/20:0); PS(18:0/20:4(8Z,11Z,14Z,17Z)); PS(18:0/22:5(7Z,10Z,13Z,16Z,19Z)); PS(18:0/22:6(4Z,7Z,10Z,13Z,16Z,19Z)); PS(14:0/14:0); PS(14:0/14:1(9Z)); PS(14:0/16:0); PS(14:0/16:1(9Z)); PS(14:0/18:0); PS(14:0/18:1(9Z)); PS(14:0/18:2(9Z,12Z)); PS(14:0/18:3(9Z,12Z,15Z)); PS(14:0/20:3(8Z,11Z,14Z)); PS(14:0/20:4(5Z,8Z,11Z,14Z)); PS(14:0/22:6(4Z,7Z,10Z,13Z,16Z,19Z)); PS(14:1(9Z)/14:0); PS(14:1(9Z)/14:1(9Z)); PS(14:1(9Z)/16:0); PS(14:1(9Z)/16:1(9Z)); PS(14:1(9Z)/18:0); PS(14:1(9Z)/18:1(9Z)); PS(14:1(9Z)/18:2(9Z,12Z)); PS(14:1(9Z)/18:3(9Z,12Z,15Z)); PS(14:1(9Z)/20:3(8Z,11Z,14Z)); PS(14:1(9Z)/20:4(5Z,8Z,11Z,14Z)); PS(14:1(9Z)/22:6(4Z,7Z,10Z,13Z,16Z,19Z)); PS(16:0/14:0); PS(16:0/14:1(9Z)); PS(16:0/16:1(9Z)); PS(16:0/18:0); PS(16:0/18:1(9Z)); PS(16:0/18:2(9Z,12Z)); PS(16:0/18:3(9Z,12Z,15Z)); PS(16:0/20:3(8Z,11Z,14Z)); PS(16:0/20:4(5Z,8Z,11Z,14Z)); PS(16:0/22:6(4Z,7Z,10Z,13Z,16Z,19Z)); PS(16:1(9Z)/14:0); PS(16:1(9Z)/14:1(9Z)); PS(16:1(9Z)/16:0); PS(16:1(9Z)/16:1(9Z)); PS(16:1(9Z)/18:0); PS(16:1(9Z)/18:1(9Z)); PS(16:1(9Z)/18:2(9Z,12Z)); PS(16:1(9Z)/18:3(9Z,12Z,15Z)); PS(16:1(9Z)/20:3(8Z,11Z,14Z)); PS(16:1(9Z)/20:4(5Z,8Z,11Z,14Z)); PS(16:1(9Z)/22:6(4Z,7Z,10Z,13Z,16Z,19Z)); PS(18:0/14:0); PS(18:0/14:1(9Z)); PS(18:0/16:0); PS(18:0/16:1(9Z)); PS(18:0/18:0); PS(18:0/18:2(9Z,12Z)); PS(18:0/18:3(9Z,12Z,15Z)); PS(18:0/20:3(8Z,11Z,14Z)); PS(18:0/20:4(5Z,8Z,11Z,14Z)); PS(18:1(9Z)/14:0); PS(18:1(9Z)/14:1(9Z)); PS(18:1(9Z)/16:0); PS(18:1(9Z)/16:1(9Z)); PS(18:1(9Z)/18:0); PS(18:1(9Z)/18:1(9Z)); PS(18:1(9Z)/18:2(9Z,12Z)); PS(18:1(9Z)/18:3(9Z,12Z,15Z)); PS(18:1(9Z)/20:3(8Z,11Z,14Z)); PS(18:1(9Z)/20:4(5Z,8Z,11Z,14Z)); PS(18:1(9Z)/22:6(4Z,7Z,10Z,13Z,16Z,19Z)); PS(18:2(9Z,12Z)/14:0); PS(18:2(9Z,12Z)/14:1(9Z)); PS(18:2(9Z,12Z)/16:0); PS(18:2(9Z,12Z)/16:1(9Z)); PS(18:2(9Z,12Z)/18:0); PS(18:2(9Z,12Z)/18:1(9Z)); PS(18:2(9Z,12Z)/18:2(9Z,12Z)); PS(18:2(9Z,12Z)/18:3(9Z,12Z,15Z)); PS(18:2(9Z,12Z)/20:3(8Z,11Z,14Z)); PS(18:2(9Z,12Z)/20:4(5Z,8Z,11Z,14Z)); PS(18:2(9Z,12Z)/22:6(4Z,7Z,10Z,13Z,16Z,19Z)); PS(18:3(9Z,12Z,15Z)/14:0); PS(18:3(9Z,12Z,15Z)/14:1(9Z)); PS(18:3(9Z,12Z,15Z)/16:0); PS(18:3(9Z,12Z,15Z)/16:1(9Z)); PS(18:3(9Z,12Z,15Z)/18:0); PS(18:3(9Z,12Z,15Z)/18:1(9Z)); PS(18:3(9Z,12Z,15Z)/18:2(9Z,12Z)); PS(18:3(9Z,12Z,15Z)/18:3(9Z,12Z,15Z)); PS(18:3(9Z,12Z,15Z)/20:3(8Z,11Z,14Z)); PS(18:3(9Z,12Z,15Z)/20:4(5Z,8Z,11Z,14Z)); PS(18:3(9Z,12Z,15Z)/22:6(4Z,7Z,10Z,13Z,16Z,19Z)); PS(20:3(8Z,11Z,14Z)/14:0); PS(20:3(8Z,11Z,14Z)/14:1(9Z)); PS(20:3(8Z,11Z,14Z)/16:0); PS(20:3(8Z,11Z,14Z)/16:1(9Z)); PS(20:3(8Z,11Z,14Z)/18:0); PS(20:3(8Z,11Z,14Z)/18:1(9Z)); PS(20:3(8Z,11Z,14Z)/18:2(9Z,12Z)); PS(20:3(8Z,11Z,14Z)/18:3(9Z,12Z,15Z)); PS(20:3(8Z,11Z,14Z)/20:3(8Z,11Z,14Z)); PS(20:3(8Z,11Z,14Z)/20:4(5Z,8Z,11Z,14Z)); PS(20:3(8Z,11Z,14Z)/22:6(4Z,7Z,10Z,13Z,16Z,19Z)); PS(20:4(5Z,8Z,11Z,14Z)/14:0); PS(20:4(5Z,8Z,11Z,14Z)/14:1(9Z)); PS(20:4(5Z,8Z,11Z,14Z)/16:0); PS(20:4(5Z,8Z,11Z,14Z)/16:1(9Z)); PS(20:4(5Z,8Z,11Z,14Z)/18:0); PS(20:4(5Z,8Z,11Z,14Z)/18:1(9Z)); PS(20:4(5Z,8Z,11Z,14Z)/18:2(9Z,12Z)); PS(20:4(5Z,8Z,11Z,14Z)/18:3(9Z,12Z,15Z)); PS(20:4(5Z,8Z,11Z,14Z)/20:3(8Z,11Z,14Z)); PS(20:4(5Z,8Z,11Z,14Z)/20:4(5Z,8Z,11Z,14Z)); PS(20:4(5Z,8Z,11Z,14Z)/22:6(4Z,7Z,10Z,13Z,16Z,19Z)); PS(22:6(4Z,7Z,10Z,13Z,16Z,19Z)/14:0); PS(22:6(4Z,7Z,10Z,13Z,16Z,19Z)/14:1(9Z)); PS(22:6(4Z,7Z,10Z,13Z,16Z,19Z)/16:0); PS(22:6(4Z,7Z,10Z,13Z,16Z,19Z)/16:1(9Z)); PS(22:6(4Z,7Z,10Z,13Z,16Z,19Z)/18:0); PS(22:6(4Z,7Z,10Z,13Z,16Z,19Z)/18:1(9Z)); PS(22:6(4Z,7Z,10Z,13Z,16Z,19Z)/18:2(9Z,12Z)); PS(22:6(4Z,7Z,10Z,13Z,16Z,19Z)/18:3(9Z,12Z,15Z)); PS(22:6(4Z,7Z,10Z,13Z,16Z,19Z)/20:3(8Z,11Z,14Z)); PS(22:6(4Z,7Z,10Z,13Z,16Z,19Z)/20:4(5Z,8Z,11Z,14Z)); PS(22:6(4Z,7Z,10Z,13Z,16Z,19Z)/22:6(4Z,7Z,10Z,13Z,16Z,19Z)); 3-O-Sulfogalactosylceramide (d18:1/24:0); Galabiosylceramide (d18:1/9Z-18:1); Galabiosylceramide (d18:1/16:0); Galabiosylceramide (d18:1/18:0); Galabiosylceramide (d18:1/20:0); Galabiosylceramide (d18:1/22:0); Galabiosylceramide (d18:1/24:1(15Z)); Galabiosylceramide (d18:1/26:1(17Z)); Galabiosylceramide (d18:1/26:0); Galabiosylceramide (d18:1/24:0); Galabiosylceramide (d18:1/25:0); LacCer(d18:1/12:0); LacCer(d18:1/24:1(15Z)); LacCer(d18:1/26:1(17Z)); LacCer(d18:1/26:0); LacCer(d18:1/25:0); Trihexosylceramide (d18:1/12:0); Trihexosylceramide (d18:1/9Z-18:1); Trihexosylceramide (d18:1/16:0); Trihexosylceramide (d18:1/18:0); Trihexosylceramide (d18:1/20:0); Trihexosylceramide (d18:1/22:0); Trihexosylceramide (d18:1/24:1(15Z)); Trihexosylceramide (d18:1/26:1(17Z)); Trihexosylceramide (d18:1/24:0); Trihexosylceramide (d18:1/25:0); Tetrahexosylceramide (d18:1/12:0); Tetrahexosylceramide (d18:1/9Z-18:1); Tetrahexosylceramide (d18:1/16:0); Tetrahexosylceramide (d18:1/18:0); Tetrahexosylceramide (d18:1/20:0); Tetrahexosylceramide (d18:1/22:0); Tetrahexosylceramide (d18:1/24:1(15Z)); Tetrahexosylceramide (d18:1/26:1(17Z)); Tetrahexosylceramide (d18:1/26:0); Tetrahexosylceramide (d18:1/24:0); Tetrahexosylceramide (d18:1/25:0); GlcCer(d18:1/12:0); GlcCer(d18:1/9Z-18:1); GlcCer(d18:1/16:0); GlcCer(d18:1/18:0); GlcCer(d18:1/20:0); GlcCer(d18:1/22:0); GlcCer(d18:1/24:1(15Z)); GlcCer(d18:1/26:1(17Z)); GlcCer(d18:1/26:0); GlcCer(d18:1/24:0); GlcCer(d18:1/25:0); LacCer(d18:1/16:0); Galactosylceramide (d18:1/16:0); Galactosylceramide (d18:1/18:0); Galactosylceramide (d18:1/20:0); Galactosylceramide (d18:1/22:0); Galactosylceramide (d18:1/24:1(15Z)); Galactosylceramide (d18:1/26:1(17Z)); Galactosylceramide (d18:1/18:1(9Z)); LacCer(d18:1/18:0); Lactosyceramide (d18:1/18:1(9Z)); LacCer(d18:1/22:0); LacCer(d18:1/24:0); Inositol-P-ceramide; Mannosyl-diinositol-phosphorylceramide; Mannosyl-inositol-phosphorylceramide; 3-O-Sulfogalactosylceramide (d18:1/12:0); 3-O-Sulfogalactosylceramide (d18:1/14:0); 3-O-Sulfogalactosylceramide (d18:1/16:0); 3-O-Sulfogalactosylceramide (d18:1/18:0); 3-O-Sulfogalactosylceramide (d18:1/20:0); 3-O-Sulfogalactosylceramide (d18:1/22:0); 3-O-Sulfogalactosylceramide (d18:1/18:1(9Z)); 3-O-Sulfogalactosylceramide (d18:1/24:1(15Z)); 3-O-Sulfogalactosylceramide (d18:1/26:1(17Z)); Galactosylceramide (d18:1/12:0); Galactosylceramide (d18:1/14:0); SM(d18:1/26:1(17Z)); SM(d18:0/14:1(9Z)(OH)); SM(d18:0/16:1(9Z)(OH)); SM(d18:0/16:1(9Z)); SM(d18:0/20:2(11Z,14Z)); SM(d18:0/22:1(13Z)(OH)); SM(d18:0/22:2(13Z,16Z)(OH)); SM(d18:0/22:3(10Z,13Z,16Z)); SM(d18:0/24:1(15Z)(OH)); Phosphatidylserine (PMID 16517606)

Gene Ontology:
Biological process: glycerophospholipid catabolic process; cellular response to tumor necrosis factor; sphingomyelin catabolic process; ceramide biosynthetic process; glycosphingolipid metabolic process
Cellular component: trans-Golgi network; Golgi apparatus; Golgi membrane; endoplasmic reticulum membrane; integral to membrane
Molecular function: metal ion binding; sphingomyelin phosphodiesterase D activity; sphingomyelin phosphodiesterase activity

References:
PMID 14702039, PMID 15815621, PMID 15489334, PMID 19608861, PMID 18669648, PMID 18691976, PMID 17924679, PMID 11230166, PMID 19007248, PMID 10718198, PMID 16517606